GPRC6A (G protein-coupled receptor, family C, group 6, member A)
Signalling relations curated in SPIKE. Organism: Homo sapiens.

- Member of: GLUTAMATE receptors (family)